Reaction: 3 S-adenosyl-L-homocysteine (MNXM1102167) + 3 H(+) (MNXM1) + N,N,N-Trimethylornithine lipid (MNXM743686) = 3 S-adenosyl-L-methionine (MNXM1363767) + Ornithine lipid (MNXM743683)
Mass and charge balanced.
Compounds:
- S-adenosyl-L-homocysteine (MNXM1102167; chebi:57856), C14H20N6O5S, charge 0, SMILES NC1=NC=NC2=C1N=CN2[C@@H]1O[C@H](CSCC[C@H]([NH3+])C(=O)[O-])[C@@H](O)[C@H]1O
- H(+) (MNXM1; mnx:PROTON), H, charge 1, SMILES [H+]
- N,N,N-Trimethylornithine lipid (MNXM743686; keggC:C21675), C12H20N2O5*2, charge 0, SMILES [*]C(=O)OC([*])CC(=O)NC(CCC[N+](C)(C)C)C(=O)[O-]
- S-adenosyl-L-methionine (MNXM1363767; chebi:59789), C15H23N6O5S, charge 1, SMILES C[S+](CC[C@H]([NH3+])C(=O)[O-])C[C@H]1O[C@@H](N2C=NC3=C2N=CN=C3N)[C@H](O)[C@@H]1O
- Ornithine lipid (MNXM743683; keggC:C21672), C9H14N2O5*2, charge 0, SMILES [*]C(=O)OC([*])CC(=O)NC(CCCN)C(=O)O

The same reaction in each source database:
- KEGG: 3 S-Adenosyl-L-methionine + Ornithine lipid <=> 3 S-Adenosyl-L-homocysteine + N,N,N-Trimethylornithine lipid

Names: S-adenosyl-L-methionine:ornithine-lipid N-methyltransferase; ornithine lipid N-methyltransferase
EC numbers: 2.1.1.344 (ornithine lipid N-methyltransferase)
Source identifiers: KEGG R11797
MetaNetX MNXR163491
